Oxalate degradation in Escherichia coli O81 (strain ED1a)

Class: Metabolic intermediate degradation

Sub-pathway: CO(2) and formate from oxalate
Step 1 of 2: Formyl-CoA:oxalate CoA-transferase, gene frc (ECED1_2821), UniProt B7MY33, EC 2.8.3.16
  formyl-CoA + oxalate = oxalyl-CoA + formate [RHEA:16545]
  Evidence for the pathway: by sequence model
